A KEGG ortholog group

## Reactions catalysed
  Octadecanoyl-[acyl-carrier protein] + 2 Reduced ferredoxin + Oxygen + 2 H+ <=> Oleoyl-[acyl-carrier protein] + 2 Oxidized ferredoxin + 2 H2O (R03370)
  Hexadecanoyl-[acp] + 2 Reduced ferredoxin + Oxygen + 2 H+ <=> Hexadecenoyl-[acyl-carrier protein] + 2 Oxidized ferredoxin + 2 H2O (R08161)
  Hexadecanoyl-[acp] + 2 Reduced ferredoxin + Oxygen + 2 H+ <=> (4Z)-Hexadec-4-enoyl-[acyl-carrier protein] + 2 Oxidized ferredoxin + 2 H2O (R11108)
  Hexadecanoyl-[acp] + 2 Reduced ferredoxin + Oxygen + 2 H+ <=> (6Z)-Hexadec-6-enoyl-[acyl-carrier protein] + 2 Oxidized ferredoxin + 2 H2O (R11109)

## Pathways
  Fatty acid biosynthesis (map00061)
  Mycolic acid biosynthesis (map00074)
  Biosynthesis of unsaturated fatty acids (map01040)
  Metabolic pathways (map01100)
  Fatty acid metabolism (map01212)

## Functional classification
  KEGG Orthology (KO) > Brite Hierarchies > Protein families: metabolism > Lipid biosynthesis proteins
  Enzymes > 1. Oxidoreductases > 1.14  Acting on paired donors, with incorporation or reduction of molecular oxygen > 1.14.19  With oxidation of a pair of donors resulting in the reduction of O2 to two molecules of water > 1.14.19.2  stearoyl-[acyl-carrier-protein] 9-desaturase
  Enzymes > 1. Oxidoreductases > 1.14  Acting on paired donors, with incorporation or reduction of molecular oxygen > 1.14.19  With oxidation of a pair of donors resulting in the reduction of O2 to two molecules of water > 1.14.19.11  acyl-[acyl-carrier-protein] 4-desaturase
  Enzymes > 1. Oxidoreductases > 1.14  Acting on paired donors, with incorporation or reduction of molecular oxygen > 1.14.19  With oxidation of a pair of donors resulting in the reduction of O2 to two molecules of water > 1.14.19.26  acyl-[acyl-carrier-protein] 6-desaturase
  Lipid biosynthesis proteins > Desaturase > First

This ortholog is acyl-[acyl-carrier protein] desaturase.
KEGG ortholog K03921
Symbol: FAB2, SSI2, desA1
EC: 1.14.19.2, 1.14.19.11, 1.14.19.26

## Genes in model organisms
  Arabidopsis thaliana (thale cress): FTM1, SSI2, AT3G02610, AT3G02620, AT3G02630, AT5G16230, AT5G16240
  Oryza sativa japonica (Japanese rice): 4324844, B1793G04.1, OsJ_06845, OsJ_11322, OsJ_14516, 4344895, OsJ_26370
  Mycobacterium tuberculosis H37Rv: desA1

## Cross-references
  GO: 0045300

## References
  Kachroo A et al. The Arabidopsis stearoyl-acyl carrier protein-desaturase family and the contribution of leaf isoforms to oleic acid synthesis. Plant Mol Biol 63:257-71 (2007) doi:10.1007/s11103-006-9086-y
  Yeruva VC et al. The Mycobacterium tuberculosis desaturase DesA1 (Rv0824c) is a Ca(2+) binding protein. Biochem Biophys Res Commun 480:29-35 (2016) doi:10.1016/j.bbrc.2016.10.014
